Pathway figure: Regulation of type I interferon responses
Paper: Regulation of type I interferon responses. Lionel B. Ivashkiv, et al. Nat Rev Immunol. ;14(1):36-49. PMC4084561, F3
Automatic matches of the figure's words to Homo sapiens gene names (unchecked): TNF, JAK1, TYK2, SYK, USP18, STAT2, STAT1, AGO2, MIR155, MIR146A
Automatic matches of the figure's words to Mus musculus gene names (unchecked): Tnf, Ifna, Jak1, Tyk2, Syk, Usp18, Stat2, Stat1, Irf9, Ago2, Mir155

Caption: Various receptor pathways cross-regulate the type I interferon (IFN) response; this alters the expression levels and activation states of IFN signalling components. Various mitogen-activated protein kinase (MAPK)-activating pathways, such as those induced by pattern-recognition receptors (PRRs), enhance signal transducer and activator of transcription 1 (STAT1) transcriptional activity through phosphorylation of a conserved carboxy-terminal serine. Low-level basal signalling by immunoreceptor tyrosine-based activation motif (ITAM)-containing receptors also augments Janus kinase 1 (JAK1) activity through activation of spleen tyrosine kinase (SYK) and protein tyrosine kinase 2 (PYK2). Conversely, strong activation of ITAM-containing receptors by high-avidity crosslinking suppresses IFNα receptor (IFNAR) signalling via protein kinase C (PKC)-mediated recruitment of SH2 domain-containing protein-tyrosine phosphatase 2 (SHP2), which dephosphorylates signalling intermediates. Cytokine signalling pathways, including the interleukin-1 (IL-1) pathway, inhibit type I IFN responses by directly promoting IFN receptor turnover via p38 kinase and casein kinase II (CK2). Various cytokines that signal through JAK–STAT pathways, including type I IFNs, regulate the expression levels of both positive and negative regulators of the IFN response pathways. JAK–STAT-induced positive regulators include STAT1 and IFN-regulatory factor 9 (IRF9), whereas negative regulators include the suppressor of cytokine signalling (SOCS) protein family and ubiquitin carboxy-terminal hydrolase 18 (USP18). Inhibitor of NF-κB kinase-ε (IKKε)-mediated STAT1 phosphorylation inhibits STAT1 homodimerization, thereby promoting activation of the IFN-stimulated gene factor 3 (ISGF3) complex rather than STAT1 homodimers in response to type I IFN. IKKε expression is induced by various pathways, including tumour necrosis factor (TNF)- and PRR-induced pathways. MicroRNAs induced by cytokine and PRR pathways downregulate the expression of IFN response signalling proteins: for example, miR-146a suppresses STAT1 expression, and miR-155 causes a collective reduction in various IFN signalling proteins. AGO2, Argonaute 2; RISC, RNA-induced silencing complex.
